# RL4253 regulon

Organism: Rhizobium etli CFN 42
Source: RegPrecise 3
Regulator type: Transcription factor
Regulation mode: repressor
Size: 5 genes in 2 operons
Method: comparative genomics reconstruction; positions are relative to the first gene's start codon

Regulated operons:
Operon RL4252-RL4251-RL4250-RL4249
  Sites: CAATGAAAACGTTTTAAATT at -244 (score 6.1); GGCTTATAACGTTTTAAATT at -123 (score 5.8)
  RL4252 (RHE_CH03709): sugar ABC transporter, substrate-binding component
  RL4251 (RHE_CH03708): sugar ABC transporter, permease protein
  RL4250 (RHE_CH03707): sugar ABC transporter, permease protein
  RL4249 (RHE_CH03706): sugar ABC transporter, ATP-binding protein
Operon RL4253
  Sites: AATTTAAAACGTTATAAGCC at -202 (score 5.8); AATTTAAAACGTTTTCATTG at -81 (score 6.1)
  RL4253 (RHE_CH03710): Transcriptional regulator, LacI family

Biological process: Sugar utilization
Regulator family: LacI
Regulator locus tag: RHE_CH03710
Regulog: RL4253 - Rhizobiales
